5'-O-caffeoylquinic acid
Sus scrofa, Comparative Toxicogenomics Database, MeSH C473200

Interactions in context:
- 5'-O-caffeoylquinic acid inhibits the reaction [Mycotoxins results in decreased expression of GPX4 protein] (PMID 39137830)

Effects on cell and tissue processes:
- 5'-O-caffeoylquinic acid results in increased negative regulation of reactive oxygen species biosynthetic process, in Alveolar Epithelial Cells (PMID 39137830)
- 5'-O-caffeoylquinic acid inhibits the reaction [Mycotoxins results in increased positive regulation of apoptotic process], in Alveolar Epithelial Cells (PMID 39137830)
- 5'-O-caffeoylquinic acid inhibits the reaction [Mycotoxins results in increased positive regulation of reactive oxygen species biosynthetic process], in Alveolar Epithelial Cells (PMID 39137830)
